# Inflammatory mediator regulation of TRP channels
KEGG reference pathway map04750
Class: Organismal Systems > Sensory system

The TRP channels that exhibit a unique response to temperature have been given the name thermo-TRPs. Among all thermo- TRP channels, TRPV1-4, TRPM8, and TRPA1 are expressed in subsets of nociceptive dorsal root ganglion (DRG) neuron cell bodies including their peripheral and central projections. These channels can be modulated indirectly by inflammatory mediators such as PGE2, bradykinin, ATP, NGF, and proinflammatory cytokines that are generated during tissue injury. While the noxious heat receptor TRPV1 is sensitized (that is, their excitability can be increased) by post-translational modifications upon activation of G-protein coupled receptors (GPCRs) or tyrosine kinase receptors, the receptors for inflammatory mediators, the same action appears to mainly desensitize TRPM8, the main somatic innocuous cold sensor. This aforementioned sensitization could allow the receptor to become active at body temperature, so it not only contributes toward thermal hypersensitivity but also is possibly a substrate for ongoing persistent pain.

[Interactions and regulation]
  Prostaglandin E2 activates PTGER2/PTGER4.
  PTGER2/PTGER4 activates GNAS.
  GNAS activates ADCY1 group (ADCY1, ADCY2, ADCY3, ADCY4, ADCY5, ADCY6, ADCY7, ADCY8, ADCY9).
  ADCY1 group activates 3',5'-Cyclic AMP.
  3',5'-Cyclic AMP activates PKA.
  PKA activates TRPV1 by phosphorylation.
  PKA indirectly activates TRPV4.
  PKA indirectly inhibits TRPM8.
  Serotonin activates HTR2.
  HTR2 activates GNAQ.
  GNAQ activates PLA2G4/PLA2G6 and PLCB.
  PLA2G4/PLA2G6 activates Arachidonate.
  PLCB activates D-myo-Inositol 1,4,5-trisphosphate and Diacylglycerol.
  D-myo-Inositol 1,4,5-trisphosphate activates ITPR1/ITPR2/ITPR3.
  Diacylglycerol activates PRKCE.
  PRKCE activates PPP1C and TRPV1.
  PRKCE activates TRPA1 by phosphorylation.
  PPP1C inhibits TRPM8 by dephosphorylation.
  KNG activates BDKRB1/BDKRB2.
  BDKRB1/BDKRB2 activates GNAQ.
  PLA2G4/PLA2G6 activates Arachidonate/(5Z,7E,9E,14Z,17Z)-Icosapentaenoate and Lysophospholipid.
  Arachidonate/(5Z,7E,9E,14Z,17Z)-Icosapentaenoate inhibits TRPM8.
  Lysophospholipid activates TRPM8.
  5,6-EET/8,9-EET activates TRPV4.
  F2RL1 activates GNAQ.
  Diacylglycerol activates PRKCA group (PRKCA, PRKCB, PRKCG, PRKCD, PRKCE, PRKCH, PRKCQ).
  PRKCA group activates TRPV4 by phosphorylation.
  Histamine activates HRH1.
  HRH1 activates GNAQ.
  ATP activates P2RY2.
  P2RY2 activates GNAQ.
  Calcium cation activates PRKCE and TRPA1.
  12(S)-HPETE activates TRPV1.
  H+ activates TRPV1 and ASIC1 group (ASIC1, ASIC2, ASIC3, ASIC4, ASIC5).
  Calcium cation activates TRPV1 and CALM.
  CALM activates CAMK2.
  CAMK2 activates TRPV1 by phosphorylation.
  Capsaicin activates TRPV1.
  12(S)-HPETE/15(S)-HPETE/5(S)-HETE activates TRPV1.
  Phorbol activates TRPV4.
  IL1B activates IL1R1/IL1RAP.
  IL1R1/IL1RAP indirectly activates MAP2K3/MAP2K6.
  MAP2K3/MAP2K6 activates P38/JNK.
  P38/JNK indirectly activates TRPV1.
  Resiniferatoxin activates TRPV1.
  N-Arachidonyldopamine activates TRPV1.
  Anandamide activates TRPV1.
  Ethanol activates TRPV1.
  IGF1 activates TRPV2.
  (-)-Menthol activates TRPM8.
  Icilin activates TRPM8.
  1,8-Cineole activates TRPM8.
  Cinnamaldehyde activates TRPA1.
  Allyl isothiocyanate activates TRPA1.
  Allicin activates TRPA1.
  NGFA/NGFB activates NTRK1.
  NTRK1 activates PLCG1/PLCG2 and PIK3CA_B_D/PIK3R1_2_3.
  PIK3CA_B_D/PIK3R1_2_3 activates PRKCD.
  PRKCD activates SRC.
  SRC activates TRPV1 by phosphorylation.
  TRPV1 indirectly activates TRPV1.
  PLCG1/PLCG2 activates Diacylglycerol and D-myo-Inositol 1,4,5-trisphosphate.
  PRKCE activates TRPV1 by phosphorylation.
  (+)-Camphor/(-)-Camphor activates TRPV3.
  2-Aminoethyl diphenylborinate activates TRPV3.
  Icilin activates TRPA1.

[Orthologs on the map]
  arachidonate 12-lipoxygenase (ALOX12, K00458) [EC 1.13.11.31]: human ALOX12
  phosphatidylinositol-4,5-bisphosphate 3-kinase catalytic subunit alpha/beta/delta (PIK3CA_B_D, K00922) [EC 2.7.1.153]: human PIK3CA, PIK3CB, PIK3CD, PIK3CG
  phosphatidylinositol phospholipase C, gamma-1 (PLCG1, K01116) [EC 3.1.4.11]: human PLCG1
  calmodulin (CALM, K02183): human CALML6, CALML5, CALM1, CALM2, CALM3, CALML3, CALML4; budding yeast CMD1
  nerve growth factor, beta (NGFB, K02582): human NGF
  phosphoinositide-3-kinase regulatory subunit alpha/beta/delta (PIK3R1_2_3, K02649): human P3R3URF-PIK3R3, PIK3R5, PIK3R1, PIK3R2, PIK3R3
  classical protein kinase C alpha type (PRKCA, K02677) [EC 2.7.11.13]: human PRKCA, PRKCB, PRKCG; budding yeast PKC1
  neurotrophic tyrosine kinase receptor type 1 (NTRK1, TRKA, K03176) [EC 2.7.10.1]: human NTRK1
  kininogen (KNG, BK, K03898): human KNG1
  bradykinin receptor B1 (BDKRB1, K03915): human BDKRB1
  bradykinin receptor B2 (BDKRB2, K03916): human BDKRB2
  histamine receptor H1 (HRH1, K04149): human HRH1
  5-hydroxytryptamine receptor 2 (HTR2, K04157): human HTR2A, HTR2B, HTR2C
  coagulation factor II (thrombin) receptor-like 1 (F2RL1, PAR2, K04234): human F2RL1
  prostaglandin E receptor 2 (PTGER2, K04259): human PTGER2
  prostaglandin E receptor 4 (PTGER4, K04261): human PTGER4
  P2Y purinoceptor 2 (P2RY2, K04269): human P2RY2
  protein kinase A (PKA, K04345) [EC 2.7.11.11]: human PRKACA, PRKACB, PRKACG, PRKX; budding yeast TPK1, TPK3, TPK2
  interleukin 1 receptor type I (IL1R1, CD121a, K04386): human IL1R1
  mitogen-activated protein kinase kinase 3 (MAP2K3, MKK3, K04432) [EC 2.7.12.2]: human MAP2K3
  mitogen-activated protein kinase kinase 6 (MAP2K6, MKK6, K04433) [EC 2.7.12.2]: human MAP2K6
  mitogen-activated protein kinase 8/9/10 (c-Jun N-terminal kinase) (JNK, K04440) [EC 2.7.11.24]: human MAPK8, MAPK9, MAPK10
  p38 MAP kinase (P38, K04441) [EC 2.7.11.24]: human MAPK14, MAPK11, MAPK13, MAPK12; budding yeast HOG1
  calcium/calmodulin-dependent protein kinase (CaM kinase) II (CAMK2, K04515) [EC 2.7.11.17]: human CAMK2A, CAMK2B, CAMK2D, CAMK2G
  interleukin 1 beta (IL1B, K04519): human IL1B
  guanine nucleotide-binding protein G(s) subunit alpha (GNAS, K04632): human GNAS
  guanine nucleotide-binding protein G(q) subunit alpha (GNAQ, K04634): human GNAQ
  interleukin 1 receptor accessory protein (IL1RAP, K04723): human IL1RAP
  acid-sensing ion channel 2 (ASIC2, ACCN1, K04828): human ASIC2
  acid-sensing ion channel 1 (ASIC1, ACCN2, K04829): human ASIC1
  acid-sensing ion channel 3 (ASIC3, ACCN3, K04830): human ASIC3
  acid-sensing ion channel 4 (ASIC4, ACCN4, K04831): human ASIC4
  acid-sensing ion channel 5 (ASIC5, ACCN5, K04832): human ASIC5
  inositol 1,4,5-triphosphate receptor type 1 (ITPR1, K04958): human ITPR1
  inositol 1,4,5-triphosphate receptor type 2 (ITPR2, K04959): human ITPR2
  inositol 1,4,5-triphosphate receptor type 3 (ITPR3, K04960): human ITPR3
  transient receptor potential cation channel subfamily V member 2 (TRPV2, K04971): human TRPV2
  transient receptor potential cation channel subfamily V member 3 (TRPV3, K04972): human TRPV3
  transient receptor potential cation channel subfamily V member 4 (TRPV4, K04973): human TRPV4
  transient receptor potential cation channel subfamily M member 8 (TRPM8, K04983): human TRPM8
  transient receptor potential cation channel subfamily A member 1 (TRPA1, ANKTM1, K04984): human TRPA1
  transient receptor potential cation channel subfamily V member 1 (TRPV1, K05222): human TRPV1
  nerve growth factor, alpha (NGFA, K05451)
  insulin-like growth factor 1 (IGF1, K05459): human IGF1
  tyrosine-protein kinase Src (SRC, K05704) [EC 2.7.10.2]: human SRC
  phosphatidylinositol phospholipase C, beta (PLCB, K05858) [EC 3.1.4.11]: human PLCB1, PLCB2, PLCB3, PLCB4
  phosphatidylinositol phospholipase C, gamma-2 (PLCG2, K05859) [EC 3.1.4.11]: human PLCG2
  novel protein kinase C delta type (PRKCD, K06068) [EC 2.7.11.13]: human PRKCD, PRKCE, PRKCH, PRKCQ
  serine/threonine-protein phosphatase PP1 catalytic subunit (PPP1C, K06269) [EC 3.1.3.16]: human PPP1CA, PPP1CB, PPP1CC; budding yeast PPZ2, GLC7, PPZ1, PPQ1
  cytochrome P450 family 2 subfamily C (CYP2C, K07413) [EC 1.14.14.1]: human CYP2C19, CYP2C8, CYP2C9, CYP2C18
  cytochrome P450 family 2 subfamily J (CYP2J, K07418) [EC 1.14.14.1, 1.14.14.73, 1.14.14.74, 1.14.14.75]: human CYP2J2
  long-chain fatty acid omega-monooxygenase (CYP4A, K07425) [EC 1.14.14.80]: human CYP4A11, CYP4A22
  adenylate cyclase 1 (ADCY1, K08041) [EC 4.6.1.1]: human ADCY1
  adenylate cyclase 2 (ADCY2, K08042) [EC 4.6.1.1]: human ADCY2
  adenylate cyclase 3 (ADCY3, K08043) [EC 4.6.1.1]: human ADCY3
  adenylate cyclase 4 (ADCY4, K08044) [EC 4.6.1.1]: human ADCY4
  adenylate cyclase 5 (ADCY5, K08045) [EC 4.6.1.1]: human ADCY5
  adenylate cyclase 6 (ADCY6, K08046) [EC 4.6.1.1]: human ADCY6
  adenylate cyclase 7 (ADCY7, K08047) [EC 4.6.1.1]: human ADCY7
  adenylate cyclase 8 (ADCY8, K08048) [EC 4.6.1.1]: human ADCY8
  adenylate cyclase 9 (ADCY9, K08049) [EC 4.6.1.1]: human ADCY9
  cytosolic phospholipase A2 (PLA2G4, CPLA2, K16342) [EC 3.1.1.4]: human PLA2G4B, PLA2G4E, PLA2G4F, PLA2G4D, PLA2G4A, PLA2G4C, JMJD7-PLA2G4B
  calcium-independent phospholipase A2 (PLA2G6, IPLA2, K16343) [EC 3.1.1.4]: human PLA2G6
  novel protein kinase C epsilon type (PRKCE, K18050) [EC 2.7.11.13]: human PRKCE
  novel protein kinase C eta type (PRKCH, K18051) [EC 2.7.11.13]: human PRKCH
  novel protein kinase C theta type (PRKCQ, K18052) [EC 2.7.11.13]: human PRKCQ
  classical protein kinase C beta type (PRKCB, K19662) [EC 2.7.11.13]: human PRKCB
  classical protein kinase C gamma type (PRKCG, K19663) [EC 2.7.11.13]: human PRKCG

[Compounds]
  ATP (C00002)
  Calcium cation (C00076)
  H+ (C00080)
  Diacylglycerol (C00165)
  Arachidonate (C00219)
  Histamine (C00388)
  (-)-Menthol (C00400)
  Ethanol (C00469)
  3',5'-Cyclic AMP (C00575)
  Prostaglandin E2 (C00584)
  Serotonin (C00780)
  (+)-Camphor (C00808)
  (-)-Camphor (C00809)
  Cinnamaldehyde (C00903)
  D-myo-Inositol 1,4,5-trisphosphate (C01245)
  Sodium cation (C01330)
  Leukotriene B4 (C02165)
  (15S)-15-Hydroxy-5,8,11-cis-13-trans-eicosatetraenoate (C04742)
  5(S)-HETE (C04805)
  12(S)-HPETE (C05965)
  15(S)-HPETE (C05966)
  Lysophospholipid (C06254)
  Capsaicin (C06866)
  Allicin (C07600)
  Phorbol (C09155)
  Resiniferatoxin (C09179)
  1,8-Cineole (C09844)
  Anandamide (C11695)
  (5Z,7E,9E,14Z,17Z)-Icosapentaenoate (C12083)
  N-Arachidonyldopamine (C12271)
  5,6-EET (C14768)
  8,9-EET (C14769)
  Allyl isothiocyanate (C19317)
  Icilin (C20171)
  2-Aminoethyl diphenylborinate (C20698)

[Related pathways]
  Arachidonic acid metabolism (map00590)
  MAPK signaling pathway (map04010)
  Calcium signaling pathway (map04020)

[Cross-references]
  GO: 0019233

[References]
  Wang H and Woolf CJ. Pain TRPs. Neuron 46:9-12 (2005) doi:10.1016/j.neuron.2005.03.011
  Levine JD and Alessandri-Haber N. TRP channels: targets for the relief of pain. Biochim Biophys Acta 1772:989-1003 (2007) doi:10.1016/j.bbadis.2007.01.008
  Cheng JK and Ji RR. Intracellular signaling in primary sensory neurons and persistent pain. Neurochem Res 33:1970-8 (2008) doi:10.1007/s11064-008-9711-z
  Julius D. TRP channels and pain. Annu Rev Cell Dev Biol 29:355-84 (2013) doi:10.1146/annurev-cellbio-101011-155833
  Patapoutian A et al. ThermoTRP channels and beyond: mechanisms of temperature sensation. Nat Rev Neurosci 4:529-39 (2003) doi:10.1038/nrn1141
  Dhaka A et al. Trp ion channels and temperature sensation. Annu Rev Neurosci 29:135-61 (2006) doi:10.1146/annurev.neuro.29.051605.112958
  Story GM. The emerging role of TRP channels in mechanisms of temperature and pain sensation. Curr Neuropharmacol 4:183-96 (2006) doi:10.2174/157015906778019482
  Velazquez KT et al. Protein kinase C in pain: involvement of multiple isoforms. Pharmacol Res 55:578-89 (2007) doi:10.1016/j.phrs.2007.04.006
  Zhang X et al. NGF rapidly increases membrane expression of TRPV1 heat-gated ion channels. EMBO J 24:4211-23 (2005) doi:10.1038/sj.emboj.7600893
  Bessac BF and Jordt SE. Breathtaking TRP channels: TRPA1 and TRPV1 in airway chemosensation and reflex control. Physiology (Bethesda) 23:360-70 (2008) doi:10.1152/physiol.00026.2008
  Trevisani M et al. 4-Hydroxynonenal, an endogenous aldehyde, causes pain and neurogenic inflammation through activation of the irritant receptor TRPA1. Proc Natl Acad Sci U S A 104:13519-24 (2007) doi:10.1073/pnas.0705923104
  Latorre R et al. A cool channel in cold transduction. Physiology (Bethesda) 26:273-85 (2011) doi:10.1152/physiol.00004.2011
  Babes A et al. TRPM8, a sensor for mild cooling in mammalian sensory nerve endings. Curr Pharm Biotechnol 12:78-88 (2011) doi:10.2174/138920111793937835
  Loyd DR et al. Serotonergic neuromodulation of peripheral nociceptors. Semin Cell Dev Biol 24:51-7 (2013) doi:10.1016/j.semcdb.2012.09.002
  Grant AD et al. Protease-activated receptor 2 sensitizes the transient receptor potential vanilloid 4 ion channel to cause mechanical hyperalgesia in mice. J Physiol 578:715-33 (2007) doi:10.1113/jphysiol.2006.121111
  Mandadi S et al. Protein kinase C modulation of thermo-sensitive transient receptor potential channels: Implications for pain signaling. J Nat Sci Biol Med 2:13-25 (2011) doi:10.4103/0976-9668.82311
  PubMed ids linked to this entry: 12838328, 15820689, 16319926, 16776582, 17124270, 17321113, 17548207, 17684094, 18427980, 18615141, 19074743, 20932256, 21841075, 22470230, 23000387, 24099085
